Pathway: GMP biosynthesis
Organism: Brachyspira hyodysenteriae (strain ATCC 49526 / WA1)

Class: Purine metabolism

Sub-pathway: GMP from XMP (L-Gln route)
Step 1 of 1: GMP synthase [glutamine-hydrolyzing], gene guaA (BHWA1_02581), UniProt C0QYF1, EC 6.3.5.2
  XMP + L-glutamine + ATP + H2O = GMP + L-glutamate + AMP + diphosphate + 2 H(+) [RHEA:11680]
  Evidence for the pathway: by sequence model
